ribosomal protein S6 kinase alpha-1/2/3/6
KEGG ortholog K04373
Symbol: RPS6KA
EC: 2.7.11.1

## Pathways
* MAPK signaling pathway (map04010)
* Oocyte meiosis (map04114)
* mTOR signaling pathway (map04150)
* Thermogenesis (map04714)
* Long-term potentiation (map04720)
* Neurotrophin signaling pathway (map04722)
* Progesterone-mediated oocyte maturation (map04914)
* Insulin resistance (map04931)
* Yersinia infection (map05135)
* Chemical carcinogenesis - receptor activation (map05207)

## Diseases
* X-linked intellectual developmental disorder (H00480)
* Coffin-Lowry syndrome (H00574)

## Functional classification
* KEGG Orthology (KO) > Brite Hierarchies > Protein families: metabolism > Protein kinases
* KEGG Orthology (KO) > Brite Hierarchies > Protein families: genetic information processing > Messenger RNA biogenesis
* Enzymes > 2. Transferases > 2.7  Transferring phosphorus-containing groups > 2.7.11  Protein-serine/threonine kinases > 2.7.11.1  non-specific serine/threonine protein kinase
* Protein kinases > Serine/threonine kinases: AGC group > RSK family [OT]
* Messenger RNA biogenesis > Eukaryotic type > mRNA surveillance and transport factors > mRNA cycle factors > Stress granule specific factors

## Genes in model organisms
* Homo sapiens (human): RPS6KA6, RPS6KA1, RPS6KA2, RPS6KA3
* Mus musculus (house mouse): Rps6ka3, Rps6ka1, Rps6ka2, Rps6ka6
* Drosophila melanogaster (fruit fly): S6kII
* Caenorhabditis elegans (nematode): rskn-1
* Rattus norvegicus (rat): Rps6ka2, Rps6ka6, Rps6ka3, Rps6ka1
* Danio rerio (zebrafish): rps6ka3b, rps6kal, rps6ka3a, rps6ka2, rps6ka1

## Cross-references
* GO: 0004711

## References
* Anjum R and Blenis J. The RSK family of kinases: emerging roles in cellular signalling. Nat Rev Mol Cell Biol 9:747-58 (2008) doi:10.1038/nrm2509
* Moller DE et al. Human rsk isoforms: cloning and characterization of tissue-specific expression. Am J Physiol 266:C351-9 (1994) PMID:8141249
